Ortholog: cation:H+ antiporter
KEGG ortholog K07301
Symbol: yrbG

Functional classification:
  KEGG Orthology (KO) > Brite Hierarchies > Protein families: signaling and cellular processes > Transporters
  Transporters > Other transporters > Electrochemical potential-driven transporters

Genes in model organisms:
  Escherichia coli K-12 MG1655: yrbG
  Synechocystis sp. PCC 6803: slr0681

Cross-references:
  COG: COG0530
  TC: 2.A.19.5

References:
  Besserer GM et al. Characterization and purification of a Na+/Ca2+ exchanger from an archaebacterium. J Biol Chem 287:8652-9 (2012) doi:10.1074/jbc.M111.331280
